Organism: Yersinia pseudotuberculosis serotype O:3 (strain YPIII)

Sub-pathway: L-glutamate and succinate from L-arginine
Step 1 of 5: Arginine N-succinyltransferase, gene astA (YPK_2228), UniProt B1JMD2, EC 2.3.1.109
  succinyl-CoA + L-arginine = N(2)-succinyl-L-arginine + CoA + H(+) [RHEA:15185]
  Function: Catalyzes the transfer of succinyl-CoA to arginine to produce N(2)-succinylarginine.
  Evidence for the pathway: by sequence model
Step 2 of 5: N-succinylarginine dihydrolase, gene astB (YPK_2226), UniProt B1JMD0, EC 3.5.3.23
  N(2)-succinyl-L-arginine + 2 H2O + 2 H(+) = N(2)-succinyl-L-ornithine + 2 NH4(+) + CO2 [RHEA:19533]
  Evidence for the pathway: by sequence model
Step 4 of 5: N-succinylglutamate 5-semialdehyde dehydrogenase, gene astD (YPK_2227), UniProt B1JMD1, EC 1.2.1.71
  N-succinyl-L-glutamate 5-semialdehyde + NAD(+) + H2O = N-succinyl-L-glutamate + NADH + 2 H(+) [RHEA:10812]
  Function: Catalyzes the NAD-dependent reduction of succinylglutamate semialdehyde into succinylglutamate.
  Evidence for the pathway: by sequence model
Step 5 of 5: Succinylglutamate desuccinylase, gene astE (YPK_2225), UniProt B1JMC9, EC 3.5.1.96
  N-succinyl-L-glutamate + H2O = L-glutamate + succinate [RHEA:15169]
  Cofactors: Zn(2+)
  Function: Transforms N(2)-succinylglutamate into succinate and glutamate.
  Evidence for the pathway: by sequence model

Pathway: L-arginine degradation via AST pathway (amino-acid degradation) in Yersinia pseudotuberculosis serotype O:3 (strain YPIII).
